Pathway: biotin biosynthesis
Organism: Buchnera aphidicola subsp. Baizongia pistaciae (strain Bp)

Class: Cofactor biosynthesis

Member: Malonyl-[acyl-carrier protein] O-methyltransferase, gene bioC (bbp_270), UniProt Q89AK7, EC 2.1.1.197
  malonyl-[ACP] + S-adenosyl-L-methionine = malonyl-[ACP] methyl ester + S-adenosyl-L-homocysteine [RHEA:17105]
  Evidence for the pathway: by sequence model
Member: 8-amino-7-oxononanoate synthase, gene bioF (bbp_271), UniProt Q89AK6, EC 2.3.1.47
  6-carboxyhexanoyl-[ACP] + L-alanine + H(+) = (8S)-8-amino-7-oxononanoate + holo-[ACP] + CO2 [RHEA:42288]
  Cofactors: pyridoxal 5'-phosphate
  Function: Catalyzes the decarboxylative condensation of pimeloyl-[acyl-carrier protein] and L-alanine to produce 8-amino-7-oxononanoate (AON), [acyl-carrier protein], and carbon dioxide.
  Evidence for the pathway: by sequence model
Member: Pimeloyl-[acyl-carrier protein] methyl ester esterase, gene bioH (bbp_487), UniProt Q89A54, EC 3.1.1.85
  6-carboxyhexanoyl-[ACP] methyl ester + H2O = 6-carboxyhexanoyl-[ACP] + methanol + H(+) [RHEA:42700]
  Location: Cytoplasm
  Function: The physiological role of BioH is to remove the methyl group introduced by BioC when the pimeloyl moiety is complete. It allows to synthesize pimeloyl-ACP via the fatty acid synthetic pathway through the hydrolysis of the ester bonds of pimeloyl-ACP esters.
  Evidence for the pathway: by sequence model
Member: Enoyl-[acyl-carrier-protein] reductase [NADH] FabI, gene fabI (bbp_246), UniProt Q89AM1, EC 1.3.1.9
  a 2,3-saturated acyl-[ACP] + NAD(+) = a (2E)-enoyl-[ACP] + NADH + H(+) [RHEA:10240]
  Function: Catalyzes the reduction of a carbon-carbon double bond in an enoyl moiety that is covalently linked to an acyl carrier protein (ACP). Involved in the elongation cycle of fatty acid which are used in the lipid metabolism and in the biotin biosynthesis (By similarity).

Sub-pathway: 7,8-diaminononanoate from 8-amino-7-oxononanoate (SAM route)
Step 1 of 1: Adenosylmethionine-8-amino-7-oxononanoate aminotransferase, gene bioA (bbp_273), UniProt Q89AK4, EC 2.6.1.62
  (8S)-8-amino-7-oxononanoate + S-adenosyl-L-methionine = S-adenosyl-4-methylsulfanyl-2-oxobutanoate + (7R,8S)-7,8-diammoniononanoate [RHEA:16861]
  Cofactors: pyridoxal 5'-phosphate
  Location: Cytoplasm
  Evidence for the pathway: by sequence model

Sub-pathway: biotin from 7,8-diaminononanoate
Step 1 of 2: ATP-dependent dethiobiotin synthetase BioD, gene bioD (bbp_269), UniProt P59564, EC 6.3.3.3
  (7R,8S)-7,8-diammoniononanoate + CO2 + ATP = (4R,5S)-dethiobiotin + ADP + phosphate + 3 H(+) [RHEA:15805]
  Cofactors: Mg(2+)
  Location: Cytoplasm
  Function: Catalyzes a mechanistically unusual reaction, the ATP-dependent insertion of CO2 between the N7 and N8 nitrogen atoms of 7,8-diaminopelargonic acid (DAPA, also called 7,8-diammoniononanoate) to form a ureido ring.
  Evidence for the pathway: by sequence model
Step 2 of 2: Biotin synthase, gene bioB (bbp_272), UniProt Q89AK5, EC 2.8.1.6
  (4R,5S)-dethiobiotin + (sulfur carrier)-SH + 2 reduced [2Fe-2S]-[ferredoxin] + 2 S-adenosyl-L-methionine = (sulfur carrier)-H + biotin + 2 5'-deoxyadenosine + 2 L-methionine + 2 oxidized [2Fe-2S]-[ferredoxin] [RHEA:22060]
  Cofactors: [4Fe-4S] cluster, [2Fe-2S] cluster
  Function: Catalyzes the conversion of dethiobiotin (DTB) to biotin by the insertion of a sulfur atom into dethiobiotin via a radical-based mechanism.
  Evidence for the pathway: by sequence model
